Organisms with evidence: Zea mays
Source: PlantCyc 17.0

Reactions in order:
1. H+ [out] + cytosine [out] => cytosine [in] + H+ [in]
   no enzyme is linked to this step in the database
2. adenine [out] + H+ [out] => adenine [in] + H+ [in]
   no enzyme is linked to this step in the database
3. purine [out] + H+ [out] => purine [in] + H+ [in]
   enzyme: purine permease [Zea mays], encoded by pp

Genes (1): pp

The pathway described above is: purine uptake

Identifier: PWY-6227
Pathway class: Nucleoside and Nucleotide Degradation; Transport
References: PMID 10662864, 8721750, 11283348, 12662305

Summary:
The transport of nucleic acid bases and their derivatives like caffeine occurs routinely across membranes in a range of organisms [PMID 12662305]. In plants hormones such as cytokinins are produced in root apices from where they are translocated to the rest of the of the plant. They are involved in the growth and developmental processes. Several high affinity transporters that transport purines have been identified in plants such as Arabidopsis thaliana and Zea mays. The affinities for the different kinds of purine and cytokinins varies here we describe the basic purine uptake the transport of specialized derivatives have been described in nucleobase ascorbate transport I, nucleobase ascorbate transport II, nucleobase derivative transport [PMID 10662864].
